Lotiglipron (USAN)
KEGG drug D12555

Properties:
  Formula: C31H31ClN4O5
  Exact mass: 574.1983
  Mol weight: 575.05

Efficacy:
  Antidiabetic, Antiobesity, Glucagon-like peptide 1 (GLP-1) receptor agonist

Targets:
  GLP1R

Pathways of the targets:
  Neuroactive ligand-receptor interaction (hsa04080)
  Insulin secretion (hsa04911)

Class:
  Antidiabetic agent
  DG02044  Hypoglycemic agent
  DG01493  GLP-1 receptor agonist

Classification:
  Drug groups > Antidiabetic agent > DG02044  Hypoglycemic agent > DG01493  GLP-1 receptor agonist > DG03281  Lotiglipron
  Target-based classification of drugs > G Protein-coupled receptors > Secretin receptor family > Glucagon > GLP1R

Comment:
  Treatment of type-2 diabetes mellitus, obesity and non-alcoholic steatohepatitis
  Chemical structure group: DG03281

Cross-references:
  CAS: 2401892-75-7
  PubChem: 497620968
